hsa-miR-320a-5p
Organism: Homo sapiens
Identifier: MIMAT0037311

Regulation collected from pathway and interaction resources:
1. CREB1 (Cyclic AMP-responsive element-binding protein 1) induces transcription of hsa-miR-320a-5p [TransmiR; PMID 26472185]
2. ETS1 (Protein C-ets-1) represses transcription of hsa-miR-320a-5p [TransmiR; PMID 25159093]
3. MYCN (N-myc proto-oncogene protein) induces transcription of hsa-miR-320a-5p [TransmiR; PMID 27167114]
4. SP1 (Transcription factor Sp1) induces transcription of hsa-miR-320a-5p [TransmiR; PMID 25728840]
5. TCF3 (Transcription factor E2-alpha) induces transcription of hsa-miR-320a-5p [TransmiR; PMID 24454819]
6. TP53 (Cellular tumor antigen p53) induces transcription of hsa-miR-320a-5p [TransmiR; PMID 24256616]